Pathway: biotin biosynthesis
Organism: Brevibacillus brevis (strain 47 / JCM 6285 / NBRC 100599)

Class: Cofactor biosynthesis

Member: Malonyl-[acyl-carrier protein] O-methyltransferase, gene bioC (BBR47_54590), UniProt C0Z787, EC 2.1.1.197
  malonyl-[ACP] + S-adenosyl-L-methionine = malonyl-[ACP] methyl ester + S-adenosyl-L-homocysteine [RHEA:17105]
  Function: Converts the free carboxyl group of a malonyl-thioester to its methyl ester by transfer of a methyl group from S-adenosyl-L-methionine (SAM). It allows to synthesize pimeloyl-ACP via the fatty acid synthetic pathway.
  Evidence for the pathway: by sequence model
